EC 3.1.1.97: methylated diphthine methylhydrolase (BRENDA)
MetaCyc pathways: diphthamide biosynthesis II (eukaryotes)

Lin, Z.; Su, X.; Chen, W.; Ci, B.; Zhang, S.; Lin, H. Dph7 catalyzes a previously unknown demethylation step in diphthamide biosynthesis (2014), J. Am. Chem. Soc., 136, 6179-6182.
Organisms: Homo sapiens, Saccharomyces cerevisiae, Saccharomyces cerevisiae ATCC 204508
Protein: DPH7 (Q9BTV6) [Homo sapiens]; RRT2 (P38332) [Saccharomyces cerevisiae, Saccharomyces cerevisiae ATCC 204508]
Natural substrates and products: diphthine methyl ester-[translation elongation factor 2] + H2O -> diphthine-[translation elongation factor 2] + methanol [Saccharomyces cerevisiae, Saccharomyces cerevisiae ATCC 204508]; diphthine methyl ester-[translation elongation factor 2] + H2O -> diphthine-[translation elongation factor 2] + methanol (the enzyme is involved in diphthamide biosynthesis pathway) [Saccharomyces cerevisiae, Homo sapiens, Saccharomyces cerevisiae ATCC 204508]
Substrates and products: diphthine methyl ester-[translation elongation factor 2] + H2O -> diphthine-[translation elongation factor 2] + methanol (diphthine methyl ester i.e. 2-[(3S)-3-carboxy methyl ester-3-(trimethylammonio)propyl]-L-histidine; product: diphthine i.e. 2-[(3S)-3-carboxy-3-(trimethylammonio)propyl]-L-histidine) [Saccharomyces cerevisiae, Homo sapiens, Saccharomyces cerevisiae ATCC 204508]
Function: metabolism (the enzyme is involved in diphthamide biosynthesis pathway) [Saccharomyces cerevisiae, Homo sapiens]; metabolism (the eukaryotic enzyme is part of the biosynthetic pathway of diphthamide) [Saccharomyces cerevisiae]
Names used: Dph7 [Saccharomyces cerevisiae, Homo sapiens]; WDR85 (locus name) [Homo sapiens]; YBR246W (locus name) [Saccharomyces cerevisiae]